Pathway: AMP biosynthesis via salvage pathway
Organism: Pseudoalteromonas atlantica (strain T6c / ATCC BAA-1087)

Class: Purine metabolism

Sub-pathway: AMP from ADP
Step 1 of 1: Adenylate kinase, gene adk (Patl_2893), UniProt Q15RT7, EC 2.7.4.3
  AMP + ATP = 2 ADP [RHEA:12973]
  Location: Cytoplasm
  Function: Catalyzes the reversible transfer of the terminal phosphate group between ATP and AMP. Plays an important role in cellular energy homeostasis and in adenine nucleotide metabolism.
  Evidence for the pathway: by sequence model

Sub-pathway: AMP from adenine
Step 1 of 1: Adenine phosphoribosyltransferase, gene apt (Patl_2898), UniProt Q15RT2, EC 2.4.2.7
  AMP + diphosphate = 5-phospho-alpha-D-ribose 1-diphosphate + adenine [RHEA:16609]
  Location: Cytoplasm
  Function: Catalyzes a salvage reaction resulting in the formation of AMP, that is energically less costly than de novo synthesis.
  Evidence for the pathway: by sequence model
